MNXR146627: reaction in the MetaNetX namespace

Reaction: UDP-glucosamine (MNXM1104816) + (R)-3-Hydroxyoctadecanoyl-[acyl-carrier protein] (MNXM735180) = acyl carrier protein + UDP-2-hydroxyoctadecanoyl-D-glucosamine (MNXM92707)
Not balanced or not checked.
Compounds:
- UDP-glucosamine (MNXM1104816; biggM:ugam)
- (R)-3-Hydroxyoctadecanoyl-[acyl-carrier protein] (MNXM735180; biggM:3hoctaACP), C29H55N2O9PS*, charge -1, SMILES [*]OP(=O)([O-])OCC(C)(C)C(O)C(=O)NCCC(=O)NCCSC(=O)CC(O)CCCCCCCCCCCCCCC
- acyl carrier protein (named as in the source reaction)
- UDP-2-hydroxyoctadecanoyl-D-glucosamine (MNXM92707; biggM:u2hga_HP)

The same reaction in each source database:
- BiGG U2GAAT: Acyl carrier protein + UDP-2-hydroxyoctadecanoyl-D-glucosamine = (R)-3-Hydroxyoctadecanoyl-[acyl-carrier protein] + UDP-glucosamine
